# acyl-CoA:2-acyl-sn-glycero-3-phosphocholine O-acyltransferase
KEGG reaction R01319

Equation:
Acyl-CoA + 2-Acyl-sn-glycero-3-phosphocholine <=> CoA + Phosphatidylcholine

Compounds:
  CoA (C00010, C21H36N7O16P3S)
  Acyl-CoA (C00040, C22H35N7O17P3SR)
  Phosphatidylcholine (C00157, C10H18NO8PR2)
  2-Acyl-sn-glycero-3-phosphocholine (C04233, C9H20NO7PR)

Substrate-product pairs:
  CoA / Acyl-CoA (RC00004)
  Phosphatidylcholine / 2-Acyl-sn-glycero-3-phosphocholine (RC00041)

Pathways:
  Glycerophospholipid metabolism (map00564)

Enzymes:
  2-acylglycerophosphocholine O-acyltransferase (EC 2.3.1.62)

Cross-references:
  RHEA: 10335
